Kinase or kinase group: NEK2 (NIMA related kinase 2)
Species: Homo sapiens
Database: Phospho.ELM

Substrates and sites (2):
- NDC80 (NDC80 kinetochore complex component): S165 FKDLGYPFALSKSSMYTVGAP; PMID 12386167
- PPP1CC (protein phosphatase 1 catalytic subunit gamma): T307 KPAEKKKPNATRPVTPPRGMI; T318 RPVTPPRGMITKQAKK; PMID 10880350
